Causal activity model. Organism: Saccharomyces cerevisiae S288C.

1. activity of CPX-1341 [PMID 8004676]
   occurs in: COPII vesicle coat [PMID 8004676]

Gene products: CPX-1341

Model: enabled by SEC23SFB3 Scer